Hoxd8 (MGI:MGI:96209)
Organism: Mus musculus
Type: Gene Ontology causal activity model

Annotated activities:
- Hoxd8 acts causally upstream of or within skeletal system morphogenesis [PMID 11311170]
- Hoxd8 acts causally upstream of or within anterior/posterior pattern specification (occurs in thoracic vertebra) [PMID 11311170]
- Hoxd8 acts causally upstream of or within negative regulation of transcription by RNA polymerase II [PMID 1756725]